Variant: PSAT1 deficiency
KEGG variant 29968v1, Homo sapiens
Type: Loss of function
Gene: PSAT1  phosphoserine aminotransferase 1

## Variations
mutations; OmimVar: 610936

## Networks
Glycine, serine and arginine metabolism (nt06033)

## Diseases
Phosphoserine aminotransferase deficiency (H01082)
Neu-Laxova syndrome (H02117)

## References
Hart CE et al. Phosphoserine aminotransferase deficiency: a novel disorder of the serine biosynthesis pathway. Am J Hum Genet 80:931-7 (2007) PMID:17436247
